Vmn1r52 (MGI:MGI:2148512)
GO-CAM causal activity model. Organism: Mus musculus.

Annotated activities:
- Vmn1r52 acts causally upstream of or within sensory perception of chemical stimulus [author statement supported by traceable reference: PMID 11116090]
- Vmn1r52 has signaling receptor activity [sequence similarity: PMID 11116090]